Relations between molecules in a Homo sapiens pathway from PathBank.
Pathway Commons derived these pairs by rule from the database's reactions. Any PMIDs belong to those reactions, and may not test the pair.

- histamine affects HRH1 [PMID 2419744, 11238657, 12147327, 16354729, 18360087, 23333628].
- 1-phosphatidyl-1D-myo-inositol 4,5-bisphosphate is consumed under control of PLCB1 [PMID 11672421, 11752597, 15219998, 15343367, 17376402].
- 1-phosphatidyl-1D-myo-inositol 4,5-bisphosphate is used to produce 1D-myo-inositol 1,4,5-trisphosphate [PMID 7486687, 10579907, 11399424, 11672421, 11752597, 13678960 and 5 more]; 1,2-diacyl-sn-glycerol.
- PLCB1 controls production of 1D-myo-inositol 1,4,5-trisphosphate [PMID 1319997, 1328213, 1708307, 2558572, 3144974, 7683662 and 35 more]; 1,2-diacyl-sn-glycerol [PMID 1333955, 1374290, 1376928, 1599430, 1644792, 1705565 and 20 more].
- ITPR1 controls transport of the chemical calcium(2+) [PMID 1693919, 11413485, 12471263, 15545263, 16920709, 17429043 and 5 more].
- Found in complexes with one another: GNAQ, GNB1, GNG2, HRH1 [PMID 7972043, 9238069, 10518015, 15004227, 15782186, 16099817 and 3 more].
- GNAQ interacts with PLCB1 [PMID 11753430, 12193606, 16754659].
- NFKB1 interacts with PRKCB.

Genes (8): GNAQ, GNB1, GNG2, HRH1, ITPR1, NFKB1, PLCB1, PRKCB
Small molecules (5): 1,2-diacyl-sn-glycerol; 1-phosphatidyl-1D-myo-inositol 4,5-bisphosphate; 1D-myo-inositol 1,4,5-trisphosphate; calcium(2+); histamine

Pathway: Bepotastine H1-Antihistamine Action